bbs12 (ZFIN:ZDB-GENE-070626-3)
Organism: Danio rerio
Type: Gene Ontology causal activity model

Annotated activities:
- bbs12 acts causally upstream of or within gastrulation [PMID 20498079]
- bbs12 acts causally upstream of or within convergent extension involved in gastrulation [PMID 17160889]